Transcription factor: NFKB2 (nuclear factor kappa B subunit 2)
Organism: Homo sapiens
Source: CollecTRI
Content: signed transcription factor to target gene interactions collected from curated and text-mined resources

Activated targets (24):
- AIRE (autoimmune regulator): GEREDB; PMID 17039258
- AKR1B1 (aldo-keto reductase family 1 member B): TFactS; PMID 14576180
- BCL2 (BCL2 apoptosis regulator): ExTRI, NTNU curated; PMID 12835724
- BCL2L1 (BCL2 like 1): TFactS
- CCL19 (C-C motif chemokine ligand 19): CytReg; PMID 12820969, 17182562
- CCL20 (C-C motif chemokine ligand 20): CytReg; PMID 19303953
- CCL21 (C-C motif chemokine ligand 21): TRRUST; PMID 20953353
- CCL5 (C-C motif chemokine ligand 5): CytReg; PMID 11259372, 12388374, 12820969
- CCND2 (cyclin D2): TRRUST; PMID 18504428
- CDK6 (cyclin dependent kinase 6): TRRUST; PMID 18504428
- CSF2 (colony stimulating factor 2): CytReg, ExTRI; PMID 24899500
- CXCL13 (C-X-C motif chemokine ligand 13): CytReg, ExTRI; PMID 15470505, 20460684
- CXCL8 (C-X-C motif chemokine ligand 8): CytReg, ExTRI, TFactS; PMID 15079071, 8413215, 8413306
- IFNG (interferon gamma): GEREDB; PMID 12424703
- IFNL1 (interferon lambda 1): CytReg; PMID 17785777
- IFNL3 (interferon lambda 3): CytReg; PMID 17785777
- IL12A (interleukin 12A): CytReg; PMID 17982049
- IL23A (interleukin 23 subunit alpha): CytReg; PMID 17182554, 17982049
- IL32 (interleukin 32): CytReg; PMID 20889550
- PTGS2 (prostaglandin-endoperoxide synthase 2): ExTRI, NTNU curated; PMID 9988750
- SELP (selectin P): ExTRI, TRRUST; PMID 7559449
- SKP2 (S-phase kinase associated protein 2): ExTRI, NTNU curated; PMID 16902410, 20513428
- SND1 (staphylococcal nuclease and tudor domain containing 1): TRRUST; PMID 20363924
- TNFSF13B (TNF superfamily member 13b): CytReg; PMID 16497967

Repressed targets (7):
- CCL22 (C-C motif chemokine ligand 22): CytReg; PMID 12820969
- CDKN1A (cyclin dependent kinase inhibitor 1A): ExTRI, NTNU curated; PMID 16990795
- DAPK1 (death associated protein kinase 1): ExTRI, NTNU curated; PMID 22096027, 24217921
- FAS (Fas cell surface death receptor): ExTRI, NTNU curated; PMID 22669972
- HIF1A (hypoxia inducible factor 1 subunit alpha): TRRUST; PMID 19414801
- IFNB1 (interferon beta 1): CytReg, ExTRI; PMID 22547704, 24656046
- IL12B (interleukin 12B): CytReg; PMID 17579043, 17982049

Targets with no sign in the literature, counted as activated by default (47):
- MAPRE1 (microtubule associated protein RP/EB family member 1): ExTRI; PMID 8601788
- TNF (tumor necrosis factor): ExTRI; PMID 10595582, 17855547
- NFKBIA (NFKB inhibitor alpha): ExTRI; PMID 19219072
- IL1A (interleukin 1 alpha): ExTRI; PMID 9523851
- CRH (corticotropin releasing hormone): ExTRI; PMID 22734038, 23239753
- NPPA (natriuretic peptide A): ExTRI; PMID 15492011
- CD2 (CD2 molecule): ExTRI; PMID 9268307
- LTA (lymphotoxin alpha): ExTRI; PMID 2104232
- TRIM28 (tripartite motif containing 28): ExTRI; PMID 15596820
- IL10 (interleukin 10): ExTRI; PMID 18760861
- CR2 (complement C3d receptor 2): Pavlidis2021; PMID 17513763
- PDLIM7 (PDZ and LIM domain 7): ExTRI; PMID 19860880, 22083306
- TP53 (tumor protein p53): ExTRI; PMID 20097177
- MYC (MYC proto-oncogene, bHLH transcription factor): ExTRI, NTNU curated; PMID 9596659
- DMP1 (dentin matrix acidic phosphoprotein 1): ExTRI; PMID 21062982
- EGFR (epidermal growth factor receptor): ExTRI, NTNU curated; PMID 12469217
- HSPB1 (heat shock protein family B (small) member 1): ExTRI; PMID 18708362
- CD28 (CD28 molecule): ExTRI; PMID 9268307
- MMP9 (matrix metallopeptidase 9): ExTRI, NTNU curated; PMID 19219072
- IL2RA (interleukin 2 receptor subunit alpha): ExTRI; PMID 3139753
- HSPA5 (heat shock protein family A (Hsp70) member 5): ExTRI; PMID 20097177
- HLA-E (major histocompatibility complex, class I, E): ExTRI; PMID 1423646
- AR (androgen receptor): ExTRI; PMID 17082635
- NFKB2 (nuclear factor kappa B subunit 2): ExTRI; PMID 11115605, 15755876, 7969113, 9268307
- AQP2 (aquaporin 2): ExTRI; PMID 18703515
- CD44 (CD44 molecule (IN blood group)): ExTRI; PMID 20357818
- CD40 (CD40 molecule): ExTRI; PMID 12374738
- IL21 (interleukin 21): CytReg; PMID 19617351
- PSIP1 (PC4 and SRSF1 interacting protein 1): ExTRI; PMID 20382164
- VCAM1 (vascular cell adhesion molecule 1): ExTRI; PMID 9358747
- HES1 (hes family bHLH transcription factor 1): ExTRI; PMID 24892805
- RAC3 (Rac family small GTPase 3): ExTRI; PMID 16551621
- ENPP2 (ectonucleotide pyrophosphatase/phosphodiesterase 2): ExTRI, NTNU curated; PMID 22880094
- IL1B (interleukin 1 beta): ExTRI; PMID 17082635, 9523851
- IRS1 (insulin receptor substrate 1): ExTRI; PMID 22236369
- SAA2 (serum amyloid A2): ExTRI; PMID 9570146
- MAP3K14 (mitogen-activated protein kinase kinase kinase 14): ExTRI; PMID 23239753
- RELB (RELB proto-oncogene, NF-kB subunit): ExTRI; PMID 16551621
- B2M (beta-2-microglobulin): GEREDB; PMID 2196446
- NGF (nerve growth factor): ExTRI; PMID 11080175
- MYL2 (myosin light chain 2): ExTRI; PMID 15492011
- CHUK (component of inhibitor of nuclear factor kappa B kinase complex): ExTRI; PMID 20097177
- FCER2 (Fc epsilon receptor II): Pavlidis2021; PMID 17513763
- IL6 (interleukin 6): ExTRI; PMID 9523851
- CD99 (CD99 molecule (Xg blood group)): ExTRI; PMID 22083306
- CCND1 (cyclin D1): ExTRI, NTNU curated; PMID 12808109, 16990795, 20420878
- ZNF398 (zinc finger protein 398): ExTRI; PMID 11779858
